Equation: 2,4-dichlorophenol + NADPH + O2 + H(+) = 3,5-dichlorocatechol + NADP(+) + H2O
Left side:
- 2,4-dichlorophenol: CHEBI:16738; formula C6H4Cl2O, charge 0; SMILES Oc1ccc(Cl)cc1Cl
- NADPH [NADPH(4−)]: CHEBI:57783; formula C21H26N7O17P3, charge -4; SMILES NC(=O)C1=CN([C@@H]2O[C@H](COP(=O)([O-])OP(=O)([O-])OC[C@H]3O[C@@H](n4cnc5c(N)ncnc54)[C@H](OP(=O)([O-])[O-])[C@@H]3O)[C@@H](O)[C@H]2O)C=CC1
- O2 [dioxygen]: CHEBI:15379; formula O2, charge 0; SMILES O=O
- H(+) [hydron]: CHEBI:15378; formula H, charge 1; SMILES [H+]
Right side:
- 3,5-dichlorocatechol: CHEBI:15788; formula C6H4Cl2O2, charge 0; SMILES Oc1cc(Cl)cc(Cl)c1O
- NADP(+) [NADP(3−)]: CHEBI:58349; formula C21H25N7O17P3, charge -3; SMILES NC(=O)c1ccc[n+]([C@@H]2O[C@H](COP(=O)([O-])OP(=O)([O-])OC[C@H]3O[C@@H](n4cnc5c(N)ncnc54)[C@H](OP(=O)([O-])[O-])[C@@H]3O)[C@@H](O)[C@H]2O)c1
- H2O [water]: CHEBI:15377; formula H2O, charge 0; SMILES O
Reaction SMILES (left to right): OC1=CC=C(Cl)C=C1Cl.NC(=O)C1=CN([C@@H]2O[C@H](COP(=O)([O-])OP(=O)([O-])OC[C@H]3O[C@@H](N4C=NC5=C4N=CN=C5N)[C@H](OP(=O)([O-])[O-])[C@@H]3O)[C@@H](O)[C@H]2O)C=CC1.O=O.[H+]>>OC1=CC(Cl)=CC(Cl)=C1O.NC(=O)C1=CC=C[N+]([C@@H]2O[C@H](COP(=O)([O-])OP(=O)([O-])OC[C@H]3O[C@@H](N4C=NC5=C4N=CN=C5N)[C@H](OP(=O)([O-])[O-])[C@@H]3O)[C@@H](O)[C@H]2O)=C1.[H]O[H]
Status: approved, chemically balanced.

Enzymes curated in Swiss-Prot (2 proteins, 2 organisms):
- Cupriavidus pinatubonensis (strain JMP 134 / LMG 1197) (Cupriavidus necator (strain JMP 134)): tfdB (P27138)
- Delftia acidovorans (Pseudomonas acidovorans) (Comamonas acidovorans): tfdB (Q8KN28; by similarity)

Literature: PMID:7075592

Enzyme classification: EC 1.14.13.20, 2,4-dichlorophenol 6-monooxygenase
Gene Ontology function: GO:0018666 2,4-dichlorophenol 6-monooxygenase activity
Cross-references: MetaCyc 24-DICHLOROPHENOL-6-MONOOXYGENASE-RXN; KEGG R03997
Rhea entry RHEA:20920.
